Cellulose synthase catalytic subunit [UDP-forming] (bcsA, b3533, UniProt P37653)

Organism: Escherichia coli K-12 MG1655
EC: 2.4.1.12
Location: Cell inner membrane; Multi-pass membrane protein (Potential)
General function: Involved in cellulose synthase activity
Specific function: Catalytic subunit of cellulose synthase. It polymerizes uridine 5'-diphosphate glucose to cellulose, which is produced as an extracellular component for mechanical and chemical protection at the onset of the stationary phase, when the cells exhibit multicellular behavior (rdar morphotype). Coexpression of cellulose and thin aggregative fimbriae leads to a hydrophobic network with tightly packed cells embedded in a highly inert matrix

Reactions
UDP-Glucose + Cellulose <=> Uridine 5'-diphosphate + Cellulose
UDP-Glucose + (1,4-beta-D-glucosyl)(n) => Uridine 5'-diphosphate + (1,4-beta-D-glucosyl)(n+1)

Metabolites
UDP-Glucose; Uridine 5'-diphosphate

Gene Ontology
Component: cell part; membrane
Function: catalytic activity; cellulose synthase activity; glucosyltransferase activity; transferase activity; transferase activity, transferring glycosyl groups; transferase activity, transferring hexosyl groups
Process: alcohol metabolic process; glucose metabolic process; hexose metabolic process; metabolic process; monosaccharide metabolic process; small molecule metabolic process; UDP-glucose metabolic process

References
PMID 9278503, PMID 16738553, PMID 8041620, PMID 11260463